LncRNA TNRC6C‐AS1 silencing inhibits proliferation and promotes apoptosis and autophagy of TC cells
Long non‐coding RNA TNRC6C‐AS1 promotes methylation of STK4 to inhibit thyroid carcinoma cell apoptosis and autophagy via Hippo signalling pathway. Xinzhi Peng, et al. J Cell Mol Med. 2020 Jan;24(1):304-316. PMC6933333, F7

LncRNA TNRC6C‐AS1 silencing inhibits proliferation and promotes apoptosis and autophagy of TC cells. LncRNA TNRC6C‐AS1 is up‐regulated in TC cells, by binding DNMT to STK4 promoter region, which further promotes the methylation of STK4 promoter, thereby down‐regulating STK4 and activating Hippo signalling pathway. This further promotes the proliferation of TC cells and inhibits the apoptosis and autophagy of TC cells

Candidate Homo sapiens genes, from OCR of the figure and alias matching: LATS1, LATS2, STK4, DNMT1, DNMT3A
